AcrR regulon
Erwinia carotovora subsp. atroseptica SCRI1043, RegPrecise 3

Biological process: Multidrug resistance
Effector: Rhodamine 6G; Ethidium bromide; Proflavin
Regulator family: TetR
Regulator locus tag: ECA1171
Regulog: AcrR - Enterobacteriales
Regulator type: Transcription factor
Regulation mode: repressor
Size: 3 genes in 2 operons
Method: comparative genomics reconstruction; positions are relative to the first gene's start codon

Regulated operons:
- acrA-acrB. Site: TACATACATTCAAGTATGTATGTA at -114 (score 7.6). Genes: acrA (ECA1170): acriflavine resistance protein A; acrB (ECA1169): acriflavin resistance protein B.
- acrR. Site: TACATACATACTTGAATGTATGTA at -75 (score 7). Genes: acrR (ECA1171): acrAB operon repressor.
